2-deoxy-D-ribose 1-phosphate degradation in Salmonella typhi

Class: Carbohydrate degradation

Sub-pathway: D-glyceraldehyde 3-phosphate and acetaldehyde from 2-deoxy-alpha-D-ribose 1-phosphate
Step 1 of 2: Phosphopentomutase, gene deoB (STY4920), UniProt P63924, EC 5.4.2.7
  2-deoxy-alpha-D-ribose 1-phosphate = 2-deoxy-D-ribose 5-phosphate [RHEA:27658]
  alpha-D-ribose 1-phosphate = D-ribose 5-phosphate [RHEA:18793]
  Cofactors: Mn(2+)
  Location: Cytoplasm
  Function: Isomerase that catalyzes the conversion of deoxy-ribose 1-phosphate (dRib-1-P) and ribose 1-phosphate (Rib-1-P) to deoxy-ribose 5-phosphate (dRib-5-P) and ribose 5-phosphate (Rib-5-P), respectively.
  Evidence for the pathway: by sequence model
Step 2 of 2: Deoxyribose-phosphate aldolase, gene deoC (STY4918), UniProt Q8Z0U3, EC 4.1.2.4
  2-deoxy-D-ribose 5-phosphate = D-glyceraldehyde 3-phosphate + acetaldehyde [RHEA:12821]
  Location: Cytoplasm
  Function: Catalyzes a reversible aldol reaction between acetaldehyde and D-glyceraldehyde 3-phosphate to generate 2-deoxy-D-ribose 5-phosphate.
  Evidence for the pathway: by sequence model
